L-lysyl-[histone] (cpd43308) in ModelSEED biochemistry

Formed in:
- H2O + N(6)-acetyl-L-lysyl-[histone] <=> Acetate + L-lysyl-[histone] (rxn54423)
Consumed in:
- S-Adenosyl-L-methionine + L-lysyl-[histone] <=> S-Adenosyl-homocysteine + H+ + N(6)-methyl-L-lysyl-[histone] (rxn48594)
- Acetyl-CoA + L-lysyl-[histone] <=> CoA + H+ + N(6)-acetyl-L-lysyl-[histone] (rxn49446)